MNXR120976: reaction in the MetaNetX namespace

Reaction: phosphonate + CO2 = phosphonoformate
Mass and charge balanced.
Compounds:
- phosphonate (MNXM1094019; chebi:16215), HO3P, charge -2, SMILES [H]P(=O)([O-])[O-]
- CO2 (MNXM13; chebi:16526), CO2, charge 0, SMILES O=C=O
- phosphonoformate (MNXM5274; chebi:91254), CHO5P, charge -2, SMILES [H]OP(=O)([O-])C(=O)[O-]

The same reaction in each source database:
- MetaCyc RXN-17526: phosphonoformate => phosphonate + CO2
- ModelSEED rxn45174: H+ + Foscarnet = CO2 + Phosphonate
